MNXR207158: reaction in the MetaNetX namespace

Reaction: 8 L-alanine (MNXM1105732) + 6 L-leucine (MNXM1106761) + L-histidine (MNXM1107769) + 3 L-asparagine (MNXM1107821) + 3 L-proline (MNXM114) + 12 L-lysine (MNXM1364268) + 7 L-aspartate (MNXM1364497) + 4 L-threonine (MNXM142) + No description (MNXM1581097) + 5 glycine (MNXM29) + 5 L-glutamine (MNXM37) + 420 ATP (MNXM3) + 4 L-isoleucine (MNXM728337) + 7 L-serine (MNXM737787) + 5 L-cysteine (MNXM738068) + 3 L-methionine (MNXM738804) + 10 L-glutamate (MNXM741173) + L-tryptophan (MNXM741553) + 9 L-phenylalanine (MNXM741664) + L-tyrosine (MNXM76) + 420 H2O (WATER) = 105 diphosphate (MNXM11) + Reduced thioredoxin (MNXM1564115) + 315 ADP (MNXM40333) + 105 AMP (MNXM728294) + 315 phosphate (MNXM9)
Not balanced or not checked.

The same reaction in each source database:
- VMH r1293: 420 Water + 420 ATP + 10 L-glutamate + 7 L-aspartate + 8 L-alanine + 3 L-asparagine + 5 L-cysteine + 5 L-glutamine + 5 Glycine + 7 L-serine + 4 L-threonine + 12 L-lysine + 3 L-methionine + L-histidine + L-tyrosine + 4 L-isoleucine + 6 L-leucine + L-tryptophan + 9 L-phenylalanine + 3 L-proline + 1val_L => 315 ADP + 315 hydrogenphosphate + 105 AMP + 105 Diphosphate + Reduced thioredoxin
